A compound

Properties
- Formula: C18H32O16
- Exact mass: 504.1690
- Mol weight: 504.44

Reactions
- 2 this compound <=> Lychnose + Sucrose (R00039, EC 2.4.1.166)
- this compound + H2O <=> D-Galactose + Sucrose (R01103, EC 3.2.1.22)
- this compound + H2O <=> Melibiose + D-Fructose (R02410, EC 3.2.1.26)
- alpha-D-Galactosyl-(1->3)-1D-myo-inositol + Sucrose <=> myo-Inositol + this compound (R02411, EC 2.4.1.82)
- alpha-D-Galactosyl-(1->3)-1D-myo-inositol + this compound <=> myo-Inositol + Stachyose (R03418, EC 2.4.1.67)
- Stachyose + H2O <=> this compound + D-Galactose (R03634, EC 3.2.1.22)
- 2 this compound <=> Isolychnose + Sucrose (R08616, EC 2.4.1.166)

Pathways
- Galactose metabolism (map00052)
- Metabolic pathways (map01100)
- ABC transporters (map02010)

This compound is Raffinose.
KEGG compound C00492
Also called: Melitose; Melitriose; Gossypose; 6G-alpha-D-galactosylsucrose

Comment
- Same as: G00249

Cross-references
- CAS: 512-69-6
- PubChem: 3775
- KNApSAcK: C00001145
- PDB-CCD: RAF[PDBj]
- NIKKAJI: J9.760H
